Class: enzyme

Ligands:
BIX02188 (inhibitor, inhibition; pIC50 8.4; human; PMID 18834865)
BIX02189 (inhibitor, inhibition, selective; pIC50 8.8; human; PMID 18834865)

Target: mitogen-activated protein kinase kinase 5
Family: STE7 family
Genes: human MAP2K5; mouse Map2k5; rat Map2k5